MetJ regulon
Photorhabdus luminescens subsp. laumondii TTO1, RegPrecise 3

Biological process: Methionine metabolism; Methionine biosynthesis
Effector: S-adenosylmethionine
Regulator family: MetJ
Regulator locus tag: plu4757
Regulog: MetJ - Enterobacteriales
Regulator type: Transcription factor
Regulation mode: repressor
Size: 14 genes in 10 operons
Method: comparative genomics reconstruction; positions are relative to the first gene's start codon

Regulated operons:
Operon metJ
  Site: AGACATCT-(0)-AAACCTCT at -214 (score 6.2)
  metJ (plu4757): S-adenosylmethionine-responsive transcriptional repressor MetJ
Operon metE
  Site: AAACATCT-(0)-AGACGGCT at -36 (score 6.6)
  metE (plu4420): 5-methyltetrahydropteroyltriglutamate--homocysteine methyltransferase (EC 2.1.1.14)
Operon metA
  Site: AGAAGTCT-(0)-AAACGTGT at -44 (score 6.6)
  metA (plu4397): Homoserine O-succinyltransferase (EC 2.3.1.46)
Operon metN-metI-metQ
  Site: AGACGTCT-(0)-AGACACCT at -105 (score 6.6)
  metN (plu0697): Methionine ABC transporter ATP-binding protein
  metI (plu0696): Methionine ABC transporter permease protein
  metQ (plu0695): Methionine ABC transporter substrate-binding protein
Operon metR
  Site: AGCCGTCT-(0)-AGATGTTT at -88 (score 6.7)
  metR (plu4421): Homocysteine-responsive transcriptional regulator of methionine metabolism, LysR family
Operon metB-metL
  Site: AGATGTCT-(0)-AGATGTGT at -69 (score 7)
  metB (plu4756): Cystathionine gamma-synthase (EC 2.5.1.48)
  metL (plu4755): Aspartokinase (EC 2.7.2.4) / Homoserine dehydrogenase (EC 1.1.1.3)
Operon metF
  Site: GGACGTCT-(0)-AAACGTAT at -97 (score 7)
  metF (plu4754): 5,10-methylenetetrahydrofolate reductase (EC 1.5.1.20)
Operon mccA-mccB
  Site: GGAAATCT-(0)-AAACGTCT at -152 (score 6.4)
  mccA (plu0524): Cystathionine beta-synthase (EC 4.2.1.22)
  mccB (plu0523): Cystathionine gamma-lyase (EC 4.4.1.1)
Operon btuB
  Site: AAACGGCT-(0)-GACTTTCT at -245 (score 4.7)
  btuB (plu4735): TonB-dependent outer membrane transporter for vitamin B12
Operon metK
  Site: AGCCATCT-(0)-AGATGTTA at -64 (score 5.2)
  metK (plu3683): S-adenosylmethionine synthetase (EC 2.5.1.6)
